Organism: Homo sapiens
Source: CORUM
Purification: coimmunoprecipitation; chromatography technology
Reference: PMID 26151332

Subunits (2):
- BMI1 (BMI1 proto-oncogene, polycomb ring finger): Polycomb complex protein BMI-1
- RING1 (ring finger protein 1): E3 ubiquitin-protein ligase RING1

Complex: PCGF4-RING1A complex
Synonyms: BMI1-RING1 complex
Functions: protein ubiquitination
